GCC2: pathway-derived functional interactions
Reactome functional interaction network. Organism: Homo sapiens.

GCC2 is acted on by [activation] RAB43.
GCC2 is functionally linked, without direction, to [same complex, shared input] ARFRP1, ARL1, COG1, COG2, COG3, COG4, COG5, COG6, COG7, COG8, IGF2R, M6PR, RAB6A, RAB9A, RABEPK, RGP1, RIC1, STX10, STX16, STX6, SYS1, VAMP3, VAMP4, VPS51, VPS52, VPS53, VPS54, VTI1A.